Immune gradient of gout across the joint–bone–circulation axis
Spatiotemporal immune gradients in gout: immune response–driven activation of the NLRP3–IL-1β axis and its transition to trained immunity. Kang Wang, et al. Front Immunol. 2026 Feb 27;17(NA). PMC12982045, F5

The immune gradient of gout across the joint–bone–circulation axis. (A) Joint: This panel illustrates synovial inflammation triggered by deposition of MSU crystals. Recruitment of neutrophils, macrophages, and T cells is evident, accompanied by the release of pro-inflammatory cytokines and MMPs, ultimately leading to angiogenesis and degradation of the cartilage matrix. (B) Bone: This panel depicts the impact of the inflammatory microenvironment on bone metabolism. Activation of osteoclasts through the RANKL–RANK signaling pathway promotes monocyte recruitment and results in localized bone erosion. (C, D) Circulation: These panels illustrate the evolution of gout from a localized inflammatory process to a systemic condition. Circulating monocytes and cytokines disseminate inflammatory signals through the circulation, establishing pathological links between the joint and distant organs, including the heart, adipose tissue, endocrine system, and kidneys, thereby highlighting the associations between gout and comorbidities such as coronary artery disease, diabetes mellitus, and chronic kidney disease
